JID1 (SGD:S000006265)
GO-CAM causal activity model. Organism: Saccharomyces cerevisiae S288C.

Annotated activities:
- JID1 has no recorded biological process [no data found: GO_REF:0000015]
- JID1 has no recorded molecular function [no data found: GO_REF:0000015]
Other statements:
- JID1 (located in mitochondrion) [direct assay: PMID 17054397]